A KEGG ortholog group

## Functional classification
- KEGG Orthology (KO) > Brite Hierarchies > Protein families: genetic information processing > Membrane trafficking
- Membrane trafficking > Others > Rho GTPase associated proteins > Rho guanine nucleotide exchange factors (GEFs)

The ortholog described above: dedicator of cytokinesis protein 5
KEGG ortholog K17707
Symbol: DOCK5

## Genes in model organisms
- Homo sapiens (human): DOCK5
- Mus musculus (house mouse): Dock5
- Rattus norvegicus (rat): Dock5
- Danio rerio (zebrafish): dock5

## Cross-references
- GO: 0005085

## References
- Miyamoto Y and Yamauchi J. Cellular signaling of Dock family proteins in neural function. Cell Signal 22:175-82 (2010) PMID:19796679
